MNXR185251: reaction in the MetaNetX namespace

Reaction: a [glycerolipid]-(7Z)-hexadecenoate + 2 Oxidized-ferredoxins + 2 H2O = palmitoyl group + 2 Reduced-ferredoxins + O2
Not balanced or not checked.
Compounds:
- a [glycerolipid]-(7Z)-hexadecenoate (MNXM147939; metacycM:CPD-17294), C16H29O*, charge 0, SMILES [*]C(=O)CCCCC/C=C\CCCCCCCC
- Oxidized-ferredoxins (MNXM588581; seedM:cpd27757), Fe2S2*8, charge 6, SMILES [*][*][Fe+3]1([*][*])S[Fe+3]([*][*])([*][*])S1
- H2O (WATER; mnx:WATER), H2O, charge 0, SMILES [H]O[H]
- palmitoyl group (MNXM67525; chebi:45021), C16H31O*, charge 0, SMILES [*]C(=O)CCCCCCCCCCCCCCC
- Reduced-ferredoxins (MNXM681091; seedM:cpd28082), Fe2S2*8, charge 5, SMILES [*][*][Fe+2]1([*][*])S[Fe+3]([*][*])([*][*])S1
- O2 (MNXM735438; chebi:15379), O2, charge 0, SMILES O=O

The same reaction in each source database:
- ModelSEED rxn43587: O2 + 2 H+ + 2 Reduced-ferredoxins + Palmitoyl-lipid = 2 H2O + 2 Oxidized-ferredoxins + CPD-17294
